WDR4 (WD repeat domain 4)
Signalling relations curated in SPIKE. Organism: Homo sapiens.

Upstream: MYC activates (+) WDR4 by transcription regulation. MYC putative target genes [Zeller 2006, PMID 17093053]
Interacts with: METTL1 (IP) [PMID 16189514]; KLHL8 (IP) [PMID 16713569]